Shikimate kinase (gene AROK, UniProt A0Q707, HMDBP12882); also called SK

Organism: Francisella tularensis subsp. novicida U112
EC: 2.7.1.71
Specific function: Catalyzes the specific phosphorylation of the 3-hydroxyl group of shikimic acid using ATP as a cosubstrate.
Domains: SKI (PF01202)

Associated metabolites:
D-Erythrose

Pathways:
Biosynthesis of amino acids (map01230); Biosynthesis of secondary metabolites (map01110); chorismate biosynthesis; Phenylalanine, tyrosine and tryptophan biosynthesis (map00400)

Gene Ontology:
Biological process: cellular amino acid biosynthetic process; aromatic amino acid family biosynthetic process; chorismate biosynthetic process
Cellular component: cytoplasm
Molecular function: magnesium ion binding; ATP binding; shikimate kinase activity

References:
PMID 17550600